CD99
Organism: Homo sapiens
Protein name: CD99 antigen

Ligands in cell-cell communication lists:
CD99 (CD99 antigen): listed by CellChatDB v2, NicheNet v1, NicheNet v2; CD99 signalling; cell-cell contact; KEGG: hsa04514
EFNB1 (Ephrin-B1): listed by NicheNet v1; predicted
EFNB2 (Ephrin-B2): listed by NicheNet v1; predicted
JAG2 (Protein jagged-2): listed by NicheNet v1; predicted
RTN4 (Reticulon-4): listed by NicheNet v1; predicted